Pathway figure: MiR393 Regulation of Auxin Signaling and Redox-Related Components during Acclimation to Salinity in Arabidopsis
Paper: MiR393 Regulation of Auxin Signaling and Redox-Related Components during Acclimation to Salinity in Arabidopsis. María José Iglesias, et al. PLoS One. 2014;9(9):e107678. PMC4164656, F7

Caption: These two processes are strongly regulated by reciprocal interaction between ROS and auxin signaling pathway. NaCl-mediated stress would conduct to miR393 induction that targets TIR1-AFB2 auxin receptors leading to stabilization of Aux/IAA repressors and down- regulation of auxin signaling pathway. In turn, auxin modulation influences on ROS-associated metabolism. Salt exposition leading to SIMR would be under negative regulation of the auxin signaling pathway. Depending on time and intensity of salt stress, early ROS-auxin crosstalk may exert impact on SIMR and tolerance to salinity. Others hormones and/or miRNAs may also regulate auxin-dependent pathway and physiological responses during acclimation to salinity.
